One subsystem of Koduru2022 - Lactobacillus casei subsp. casei ATCC 393 (BioModels MODEL2210190001), a genome-scale metabolic model of Lacticaseibacillus casei: 14 reactions and 17 genes.

1. aspartase racemase, EC 5.1.1.13
   D-Aspartate ⇌ L-Aspartate  (cytoplasm)
   Genes: COBRAProtein112

2. argininosuccinate synthase, EC 6.3.4.5
   L-Aspartate + ATP + L-Citrulline → AMP + N(omega)-(L-Arginino)succinate + H+ + Diphosphate  (cytoplasm)
   Genes: COBRAProtein102

3. asparagine synthase (glutamine-hydrolysing), EC 6.3.5.4
   L-Aspartate + ATP + L-Glutamine + H2O → AMP + L-Asparagine + L-Glutamate + H+ + Diphosphate  (cytoplasm)
   Genes: COBRAProtein106

4. L-asparaginase, EC 3.5.1.1
   L-Asparagine + H2O → L-Aspartate + Ammonium  (cytoplasm)
   Genes: COBRAProtein105

5. aspartate carbamoyltransferase, EC 2.1.3.2
   L-Aspartate + Carbamoyl phosphate → N-Carbamoyl-L-aspartate + H+ + Phosphate  (cytoplasm)
   Genes: COBRAProtein109

6. L-aspartase, EC 4.3.1.1
   L-Aspartate → Fumarate + Ammonium  (cytoplasm)
   Genes: COBRAProtein113

7. aspartate transaminase, EC 2.6.1.1
   2-Oxoglutarate + L-Aspartate ⇌ L-Glutamate + Oxaloacetate  (cytoplasm)
   Genes: COBRAProtein114

8. aromatic-amino-acid transaminase (Trp: aKG), EC 2.6.1.27
   2-Oxoglutarate + L-Tryptophan ⇌ L-Glutamate + Indolepyruvate  (cytoplasm)
   Genes: COBRAProtein79

9. glutamine synthetase, EC 6.3.1.2
   ATP + L-Glutamate + Ammonium → ADP + L-Glutamine + H+ + Phosphate  (cytoplasm)
   Genes: COBRAProtein299

10. glutaminase, EC 3.5.1.2
   L-Glutamine + H2O → L-Glutamate + Ammonium  (cytoplasm)
   Genes: (COBRAProtein132 and COBRAProtein131) or COBRAProtein576 or COBRAProtein614 or COBRAProtein159

11. glutamate dehydrogenase (NADP), EC 1.4.1.4
   L-Glutamate + H2O + NADP+ ⇌ 2-Oxoglutarate + H+ + NADPH + Ammonium  (cytoplasm)
   Genes: COBRAProtein308

12. succinate-semialdehyde dehydrogenase (NAD), EC 1.2.1.24
   H2O + NAD+ + Succinic semialdehyde → 2 H+ + NADH + Succinate  (cytoplasm)
   Genes: COBRAProtein530

13. succinate-semialdehyde dehydrogenase (NADP), EC 1.2.1.16
   H2O + NADP+ + Succinic semialdehyde → 2 H+ + NADPH + Succinate  (cytoplasm)
   Genes: COBRAProtein530

14. L alanine dehydrogenase, EC 1.4.1.1
   L-Alanine + H2O + NAD+ → H+ + NADH + Ammonium + Pyruvate  (cytoplasm)
   Genes: COBRAProtein635

Subsystem: Alanine, aspartate and glutamate metabolism